YTHDF1: innate immunity interactions
Curated in InnateDB. Organism: Homo sapiens.

- Complex of 17 interactors (physical association). anti tag coimmunoprecipitation, epithelial cell, embryonic kidney cell line, PMID 21903422
- RNF2 interacts with YTHDF1 (physical association). anti bait coimmunoprecipitation, epithelial cell, prostate gland, PMID 24457600; affinity chromatography technology, PMID 24457600
- YTHDF1 interacts with ELAVL1 (physical association; YTHDF1 rna). anti bait coimmunoprecipitation, epithelial cell, cervical cancer cell line, PMID 19322201